Automatic matches of the figure's words to Homo sapiens gene names (unchecked): ARC, CORT, POMC, LEPR, NPY, AGRP

Caption: Interactions of leptin and ghrelin with the endocannabinoid system (ECS) in hypothalamic neurons. Peripheral-derived hormones such as leptin and ghrelin stimulate specific areas of the hypothalamus that coordinate the energy balance. The ECS is emerging as an important integrator in these signaling pathway. (a) Leptin acts in parvocellular neuroendocrine cells of the paraventricular nucleus of the hypothalamus (PVN) by reducing the endocannabinoid (eCB) synthesis and release through the membranous glucocorticoid receptor (mbGR) blockade. This effect increases glutamate release from glutamatergic synapsis to the PVN neurons. (b) In addition to leptin, ghrelin acts on parvocellular neurons of the PVN. The bind of ghrelin to its receptor triggers an intracellular Ca2+ level increase leading to 2-AG synthesis. The release of 2-AG into the extracellular space, activates the presynaptic CB1 inhibiting the release of glutamate from the axons innervating PVN neurons. (c) In lateral hypothalamus (LH), the activation of leptin receptor (LepR) in prefornical LH neurons results in less synthesis and release of eCB. This effect led to an increase in the GABAergic inhibitory tone to melanocortin-concentrating hormone (MCH) neurons to control food intake and appetite. (d) Leptin also acts on SF-1 neurons of the ventromedial nucleus of the hypothalamus (VMH). Although molecular mechanisms are not fully described, CB-1 dependent endocannabinoid signaling interferes in the leptin activation of SF-1 neurons. (e) Within the arcuate nucleus (ARC), on the one hand leptin activates POMC neurons and reduces eCB synthesis and release. On the other hand, CB1 agonists increase the secretion of NPY in AgRP/NPY neurons
Paper: Hypothalamic endocannabinoids in obesity: an old story with new challenges. Cristina Miralpeix, et al. Cell Mol Life Sci. 2021;78(23):7469-7490. PMC8557709, F2
Pathway figure: Hypothalamic endocannabinoids in obesity: an old story with new challenges
